Pathway figure: Emerging role of pyroptosis in pediatric cancers: from mechanism to therapy
Paper: The emerging role of pyroptosis in pediatric cancers: from mechanism to therapy. Hua Wang, et al. J Hematol Oncol. 2022;15:140. PMC9547461, F7
Possible Homo sapiens genes, matched automatically to the figure's text: HMGB1, IL1B, GZMA, GZMB, GSDME, GSDMD, GSDMB

Caption: Adverse effects of chemotherapy drugs and nonchemotherapy drugs in pyroptosis pathway. a Tissue damage: pyroptosis triggered by chemotherapy drugs in normal cells with high GSDME-expression contributes to their cytotoxicity mainly via GSDME-mediated pyroptosis. b Cytokine storm: immune cells like CD8 + T cells and NK cells release a large amount of perforin, GzmA and GzmB, thus promoting pyroptosis and pore-forming process. Cytokines like IL-1β, IL-18, ATP, LDH, and HMGB1 are released into the intercellular substance which subsequently activate immune cells, resulting in severe positive feedback regulatory between immune response and pyroptosis. Activation of pyroptosis in macrophages can release IL-1, IL-6, and TNF-α, thus further exacerbating cytokine storm
